A KEGG ortholog group

[Pathways]
* cGMP-PKG signaling pathway (map04022)
* Sphingolipid signaling pathway (map04071)
* Neuroactive ligand-receptor interaction (map04080)
* Hormone signaling (map04081)
* Neuroactive ligand signaling (map04082)

[Functional classification]
* KEGG Orthology (KO) > Brite Hierarchies > Protein families: signaling and cellular processes > G protein-coupled receptors
* G protein-coupled receptors > Rhodopsin family > Peptide > Opioid

The ortholog described above: delta-type opioid receptor
KEGG ortholog K04213
Symbol: OPRD1

[Genes in model organisms]
* Homo sapiens (human): OPRD1
* Mus musculus (house mouse): Oprd1
* Rattus norvegicus (rat): Oprd1
* Danio rerio (zebrafish): oprd1a, oprd1b

[Cross-references]
* GO: 0038046

[References]
* Simonin F et al. The human delta-opioid receptor: genomic organization, cDNA cloning, functional expression, and distribution in human brain. Mol Pharmacol 46:1015-21 (1994) PMID:7808419
